Pathway figure: Homologous recombination (HR) repair deficiency represents an opportunity for a synthetic lethality approach through the use of PARP inhibitors (PARPi)
Paper: New combinatorial strategies to improve the PARP inhibitors efficacy in the urothelial bladder Cancer treatment. Daniela Criscuolo, et al. J Exp Clin Cancer Res. 2019;38:91. PMC6385418, Fig. 1
Possible Homo sapiens genes, matched automatically to the figure's text: SSB, PARP1, CD28

Caption: The homologous recombination (HR) repair deficiency represents an opportunity for a synthetic lethality approach through the use of PARP inhibitors (PARPi). The DNA methyltransferase inhibitors (DNMTi) enhance the cytotoxic effects of PARPi by increasing the PARP1 trapping at DNA. At the same time, the accumulation of DNA damage, as a consequence of cell’s inability to repair the DSBs, results in a high tumor mutational burden and tumor surface neoantigens load associated with increased infiltration of T lymphocyte into tumor microenvironment. These events trigger the compensatory upregulation of PD-1/PD-L1 pathway offering the possibility to use the immune checkpoint inhibitors in order to kill the cancer cells that elude the immune system. Thus, targeting the PD-1/PD-L1 pathway with immune checkpoint inhibitors may rappresent an attractive approach for treament of the tumor with defects of HR repair
